# probable AMP-binding enzyme (PA2555)

Organism: Pseudomonas aeruginosa PAO1
Location: Cytoplasmic
General function: metabolic process
Specific function: catalytic activity